Regulated entity: TFIIIB
Type: complex
Organism: Homo sapiens
Identifier: SIGNOR-C393
Members: BDP1, TBP, BRF1, BRF2

Curated causal relations that act on it:
- GTF3A (Transcription factor IIIA) up-regulates the activity of TFIIIB (complex) by relocalization.
  Evidence (PMID 8907699; Homo sapiens): One of the major functions of TFIIIA is to program the 5S RNA gene for transcription by binding directly to the ICR, which subsequently directs an ordered assembly of general factors to form a functional transcription complex.
- BDP1 (Transcription factor TFIIIB component B'' homolog) is a component of TFIIIB (complex).
  Evidence (PMID 29378333): Both in yeast and mammalian cells, TFIIIB consists of three subunits: TFIIB-related Brf1, TATA-box binding protein (TBP), common also for the other two RNA polymerases, and Pol III-specific subunit, Bdp1 (Table 1).
- BRF1 (Transcription factor IIIB 90 kDa subunit) is a component of TFIIIB (complex).
  Evidence (PMID 29378333): Both in yeast and mammalian cells, TFIIIB consists of three subunits: TFIIB-related Brf1, TATA-box binding protein (TBP), common also for the other two RNA polymerases, and Pol III-specific subunit, Bdp1 (Table 1).
- BRF2 (Transcription factor IIIB 50 kDa subunit) is a component of TFIIIB (complex).
  Evidence (PMID 29378333): Both in yeast and mammalian cells, TFIIIB consists of three subunits: TFIIB-related Brf1, TATA-box binding protein (TBP), common also for the other two RNA polymerases, and Pol III-specific subunit, Bdp1 (Table 1).
- TBP (TATA-box-binding protein) is a component of TFIIIB (complex).
  Evidence (PMID 29378333): Both in yeast and mammalian cells, TFIIIB consists of three subunits: TFIIB-related Brf1, TATA-box binding protein (TBP), common also for the other two RNA polymerases, and Pol III-specific subunit, Bdp1 (Table 1).